Caption: Schematic diagram shows two pathways that cause dementia [specifically Alzheimer's disease (AD)]. Vascular factors (stroke, hypertension, diabetes, etc.) and genetic factors (such as APOE4) cause defects in the vascular system leading to blood–brain barrier (BBB) impairment and oligemia (reduced cerebral blood flow), which finally correlate with dementia and neuronal degeneration. In the amyloid-beta (Aβ)-independent pathway (blue), vascular and genetic factors cause BBB breakdown and the secretion of neurotoxins from one side and oligemia from the other side. While in the Aβ-dependent pathway (green), the first BBB breakage impairs Aβ clearance and the amyloid precursor protein (APP), resulting in the accumulation of Aβ in the brain. Vascular hypoperfusion and Aβ phosphorylate tau (p-tau) that forms neurofibrillary tangles (NFTs). Finally, both pathways cause neurodegeneration/synaptic impairment/neuronal damage leading to dementia (specifically AD).
Paper: Blood–Brain Barrier Breakdown: An Emerging Biomarker of Cognitive Impairment in Normal Aging and Dementia. Basharat Hussain, et al. Front Neurosci. 2021;15:688090. PMC8418300, F4
Pathway figure: Blood–Brain Barrier Breakdown: An Emerging Biomarker of Cognitive Impairment in Normal Aging and Dementia
